hydrogen production (BRENDA pathway; reactions matched in BKMS-react)

1. H2 + oxidized ferredoxin = reduced ferredoxin + 2 H+
   enzyme: hydrogen dehydrogenase (NADP+) (EC 1.12.1.3); ferredoxin hydrogenase (EC 1.12.7.2);  (EC 1.12.99); hydrogenase (acceptor) (EC 1.12.99.6) [Escherichia coli K-12 hyaB, hybC, hyaA, hybO]
   note: natural substrates, generic, protein
   ids: KEGG R00019; MetaCyc HYDROG-RXN; BRENDA BR40489
2. H2 + NADP+ = H+ + NADPH
   enzyme: hydrogen dehydrogenase (EC 1.12.1.2); hydrogen dehydrogenase (NADP+) (EC 1.12.1.3); hydrogen dehydrogenase [NAD(P)+] (EC 1.12.1.5)
   note: natural substrates
   ids: KEGG R07181; MetaCyc 1.12.1.3-RXN,RXN-13947; BRENDA BR40490
3. H2 + NAD+ = H+ + NADH
   enzyme: hydrogen dehydrogenase (EC 1.12.1.2); hydrogen dehydrogenase [NAD(P)+] (EC 1.12.1.5); ferredoxin hydrogenase (EC 1.12.7.2); hydrogenase (acceptor) (EC 1.12.99.6) [Escherichia coli K-12 hyaB, hybC, hyaA, hybO]
   note: natural substrates
   ids: KEGG R00700; MetaCyc HYDROGEN-DEHYDROGENASE-RXN,RXN-13947_WOP; BRENDA BR40491
4. H2 + sulfur = H2S
   enzyme: sulfhydrogenase (EC 1.12.98.4); hydrogen:sulfur oxidoreductase (EC 1.12.98.B1); hydrogenase (acceptor) (EC 1.12.99.6) [Escherichia coli K-12 hyaB, hybC, hyaA, hybO]
   note: natural substrates
   ids: MetaCyc H2SOXIREDPYRO-RXN; BRENDA BR50566
Gene names in square brackets are Swiss-Prot proteins with that EC number.